NFAT5: innate immunity interactions
Curated in InnateDB. Organism: Homo sapiens.

NFAT5 directly interacts with Il2 promoter (direct interaction; Il2 DNA). electrophoretic mobility shift assay, PMID 11485737
NFAT5 directly interacts with Il4 promoter (direct interaction; Il4 DNA). electrophoretic mobility shift assay, PMID 11485737
NFAT5 directly interacts with TNF promoter (direct interaction; TNF DNA). DNase I footprinting, PMID 16027109
NFAT5 forms a complex with DHX9, PARP1, EFTUD2, DDX21, HNRNPF, HNRNPM, DDX17, HSPA8, PRKDC, HSP90AB1, SNRNP200, XRCC5, HNRNPK, HNRNPU (complex assembly). anti tag coimmunoprecipitation, epithelial cell, embryonic kidney cell line, PMID 17148781
NFAT5 forms a complex with PRKDC, DHX9, DDX21, XRCC5, HNRNPM, HSPA8, HNRNPK, HNRNPF, and HSP90AB1 (complex assembly). anti tag coimmunoprecipitation, epithelial cell, embryonic kidney cell line, PMID 17148781
NFAT5 physically associates with AR promoter (physical association; AR DNA). electrophoretic mobility supershift assay, epithelial cell, embryonic kidney cell line, PMID 20080774
NFAT5 physically associates with HSP90AA1 (physical association). anti tag coimmunoprecipitation, epithelial cell, embryonic kidney cell line, PMID 17148781
NFAT5 physically associates with PARP1 (physical association). anti tag coimmunoprecipitation, epithelial cell, embryonic kidney cell line, PMID 17148781
NFAT5 physically associates with PLCG1 (physical association). anti tag coimmunoprecipitation, epithelial cell, embryonic kidney cell line, PMID 20080774
NFAT5 physically associates with RELA (physical association). anti bait coimmunoprecipitation, hepatocyte, hepatoma cell line, PMID 20685965
NFAT5 physically associates with S100A4 gene (physical association). chromatin immunoprecipitation assay, epithelial cell, colorectal adenocarcinoma cell line, PMID 21289293
NFAT5 physically associates with SLC5A3 promoter (physical association; SLC5A3 DNA). chromatin immunoprecipitation assay, epithelial cell, colorectal adenocarcinoma cell line, PMID 17600221
NFAT5 physically associates with TNF promoter (physical association; TNF DNA). chromatin immunoprecipitation assay, T cell, T-lymphocyte cell line, PMID 11485737
NFAT5 transcriptionally up-regulates AKR1B1 (transcriptional regulation; AKR1B1 DNA). electrophoretic mobility supershift assay, mononuclear cell, peripheral blood, PMID 16644704
NFAT5 transcriptionally up-regulates CYP3A7 (transcriptional regulation; CYP3A7 DNA). chromatin immunoprecipitation assay, epithelial cell, colorectal adenocarcinoma cell line, PMID 17600221
NFAT5 transcriptionally up-regulates CYP3A7 (transcriptional regulation; CYP3A7 DNA). electrophoretic mobility supershift assay, epithelial cell, colorectal adenocarcinoma cell line, PMID 17600221
NFAT5 transcriptionally upregulates CYP2E1 (transcriptional regulation; CYP2E1 DNA). electrophoretic mobility supershift assay, hepatocyte, hepatoma cell line, PMID 17440116
PTPN6 physically associates with NFAT5 (physical association). anti tag coimmunoprecipitation, epithelial cell, embryonic kidney cell line, PMID 20351292
Ptpn6 phosphorylates NFAT5 (phosphorylation reaction; NFAT5 as enzyme target, Ptpn6 as enzyme). in-gel kinase assay, PMID 20351292